Relations of Homo sapiens CYP1A2 in Comparative Toxicogenomics Database, through Pathway Commons (part 1 of 2)
This database curates links between chemicals and genes. Its gene-to-gene pairs are inferred by rule, often only because both genes are linked to the same chemical, so the cited papers may not show a direct effect.

CYP1A2 catalyses a step that follows the step catalysed by AKR1C3 [PMID 10910964, 15961252, 16790556, 19010312, 20036328]; CGB3 [PMID 10910964, 15961252, 16790556, 22429990]; CGB5 [PMID 10910964, 15961252, 16790556, 22429990]; CGB8 [PMID 10910964, 15961252, 16790556, 22429990]; CYP19A1 [PMID 9435150, 10910964, 15961252, 16024248, 16030167, 16054388 and 5 more]; CYP1A1 [PMID 10811468, 20566340, 32198085]; CYP2C19 [PMID 9714305, 10910964, 15961252, 16790556]; CYP2D6 [PMID 29285606]; CYP3A4 [PMID 15560889, 24016712, 29698620]; FSHB [PMID 10910964, 15961252, 16790556, 17028438, 18535249, 29273543]; HSD17B1 [PMID 10910964, 15961252, 16054388, 16790556, 18855374]; HSD17B12 [PMID 10910964, 15961252, 16166196, 16790556, 17280614, 17641292]; HSD17B2 [PMID 8099587, 9380738, 10910964, 15961252, 16054388, 16790556]; HSD17B4 [PMID 10910964, 15961252, 16054388, 16790556]; HSD17B7 [PMID 9380738, 10910964, 12732193, 15961252, 16054388, 16790556]; IGF2 [PMID 10910964, 15961252, 16790556, 24055520]; NFE2L2 [PMID 15885895, 31746589]; SLC22A6 [PMID 12814970, 21244849]; SULT1A1 [PMID 29285606, 30120701]; TGFB1 [PMID 10910964, 15961252, 16790556, 18635743]; TNF [PMID 10910964, 15961252, 16030167, 16790556].
CYP1A2 catalyses a step that precedes the step catalysed by AKR1A1 [PMID 10510318, 29763686, 33253783]; AKR1B1 [PMID 10510318, 33253783]; CYP2A6 [PMID 1302044, 12401345, 12505289, 15155557, 15980104, 17097115 and 13 more]; CYP2C19; CYP2C8 [PMID 28478157, 31629065]; CYP2C9 [PMID 21277363, 28478157, 31629065]; CYP2D6 [PMID 21277363, 28478157, 31629065]; CYP2E1 [PMID 8509425, 12401345, 12464242, 15155557, 15576447, 17097115 and 16 more]; CYP3A4 [PMID 12401345, 15155557, 17097115, 19135037, 19460945, 20566340 and 12 more]; CYP3A5 [PMID 21277363]; GNMT [PMID 19146867, 20707407, 36442682]; GPX1 [PMID 8428933, 15184668, 25061110]; GPX2 [PMID 8428933, 25061110]; GSTA1 [PMID 8886613, 9084911, 15946636, 31102647]; GSTA2 [PMID 9084911, 9877184, 15946636, 28478157, 31102647, 31629065]; GSTA4 [PMID 14727915, 28478157, 31102647, 31629065]; GSTM1 [PMID 6095330, 7826396, 8886613, 9084911, 9545290, 10973735 and 1 more]; GSTM2 [PMID 8924604, 10858281, 28478157, 31102647, 31629065]; GSTM3 [PMID 9545290, 31102647]; GSTM4 [PMID 28478157, 31629065]; GSTP1 [PMID 7826396, 8886613, 9877184, 11196146, 15231573, 16167840 and 7 more]; GSTT1 [PMID 14727918, 31102647]; GSTZ1 [PMID 1846734, 25061110, 31102647]; MPO [PMID 23994743, 25061110, 31102647, 34085520, 34334558]; NAT1 [PMID 11505221, 16167840, 17279779, 17909072, 20192249, 29596660].
CYP1A2 catalyses a step that precedes the step catalysed by NAT2 [PMID 1302044, 12222688, 12618593, 16167840, 17279779, 17909072 and 6 more]; NQO1 [PMID 29281794, 31629065]; NQO2 [PMID 29281794, 31629065]; SOD1 [PMID 19243126, 25061110]; SOD2 [PMID 22429591, 25061110]; SULT1A1 [PMID 11181495, 12067565, 15616152, 16167840, 17279779, 17909072 and 4 more]; SULT1A2 [PMID 447677, 15616152, 16167840, 17279779, 17909072, 20192249 and 1 more]; SULT1A3 [PMID 11181495, 17279779]; UGT1A [PMID 15944213, 16167840, 17279779, 17909072, 20192249]; UGT1A1 [PMID 9241656, 11442279, 12401345, 15155549, 15155557, 15310245 and 17 more]; UGT1A10 [PMID 12401345, 15117964, 15155557, 15310245, 16167840, 17097115 and 13 more]; UGT1A3 [PMID 12401345, 15117964, 15155557, 15310245, 16167840, 17097115 and 12 more]; UGT1A4 [PMID 15310245, 15986396, 16167840, 17279779, 17909072, 20192249]; UGT1A6 [PMID 9241656, 11186135, 11903872, 12401345, 15155549, 15155557 and 13 more]; UGT1A7 [PMID 12401345, 15117964, 15155557, 15310245, 15502008, 16167840 and 13 more]; UGT1A8 [PMID 12401345, 15117964, 15155557, 15310245, 15502008, 15986396 and 14 more]; UGT1A9 [PMID 9241656, 11375903, 12401345, 15044611, 15155549, 15155557 and 19 more]; UGT2B10 [PMID 15986396, 16167840, 17279779, 17909072, 20192249]; UGT2B15 [PMID 7574722, 7835232, 9241656, 15155549, 19666078, 34334558]; UGT2B7 [PMID 9241656, 15155549]; XDH [PMID 19215233].
CYP1A2 changes the state of ABCC1 [PMID 15579473, 31102647]; ABCC2 [PMID 12814970, 21689630]; AGO2 [PMID 12401345, 15155557, 17097115, 19135037, 21915887, 23850985 and 7 more]; AHR [PMID 12814970, 14644660, 15276085, 18180859, 19286049, 19666078 and 6 more]; AKR1B1 [PMID 11306073, 31102647]; AKT1 [PMID 12814970, 16789737, 19666078, 25061110, 30296409, 38230788]; ALB [PMID 20934417, 23246481, 23791970, 25061110, 31102647, 33253783]; AMY1A [PMID 25061110, 32714076]; APP [PMID 15276085, 16162502, 22906069, 25061110, 25211009]; AR [PMID 12814970, 12970580, 24555532, 27137136, 29162470, 29681089 and 1 more]; AREG [PMID 22820758, 23159501, 23548138, 29681089]; ARNT [PMID 10939628, 12814970, 15276085, 20846786]; AS3MT [PMID 22955273, 25061110, 25349987, 27721063, 31102647]; ATF4 [PMID 24515801, 31102647]; ATF6 [PMID 19675143, 20554909, 29681089]; ATM [PMID 25061110, 30296409]; ATP7A [PMID 21242307, 25061110]; ATP7B [PMID 21242307, 25061110]; BAK1 [PMID 28189646, 29681089]; BCL2L1 [PMID 28189646, 29681089]; BECN1 [PMID 20525898, 25061110]; BID [PMID 12005112, 12401345, 12576300, 12814970, 15155557, 15276085 and 26 more]; BRD4 [PMID 24759736, 25061110]; C3 [PMID 22086975, 31048001]; CASP1 [PMID 28814068, 29681089, 30878009, 31313453, 31836503, 33159583 and 2 more].
CYP1A2 changes the state of CASP3 [PMID 9989825, 10936186, 12005112, 12140745, 12401345, 12672908 and 95 more]; CASP7 [PMID 24515801, 25061110, 31102647, 33253783, 33930484, 34077701]; CASP8 [PMID 12814970, 15276085, 18546268, 21167276, 24515801, 31102647]; CASP9 [PMID 12626342, 12814970, 15276085, 15876423, 19675143, 20878536 and 15 more]; CAT [PMID 9733665, 32278787]; CAV1 [PMID 21705337, 25061110, 25512378]; CAVIN1 [PMID 21705337, 25061110]; CBR1 [PMID 12814970, 25526675]; CCL11 [PMID 15276085, 22254182]; CCL2 [PMID 10359894, 10919993, 12814970, 17618502, 18303122, 20026096 and 12 more]; CCL21 [PMID 25061110, 33491125]; CCL25 [PMID 25061110, 33491125]; CCL26 [PMID 25061110, 33491125]; CCL3 [PMID 12814970, 36416909]; CCL5 [PMID 10359894, 10919993, 21963154, 25061110, 29681089, 31102647 and 1 more]; CCNB1 [PMID 20929267, 23296099]; CD59 [PMID 12361925, 17045307, 25061110]; CDH1 [PMID 18791180, 25061110]; CDH5 [PMID 24211779, 25061110]; CDK1 [PMID 20929267, 23296099]; CDKN1A [PMID 25061110, 29486183]; CDKN2A [PMID 29681089, 31551408]; CEBPB [PMID 9378980, 25061110]; CLU [PMID 21242307, 25061110]; COMT [PMID 12814970, 30684530].
CYP1A2 changes the state of CP [PMID 16756764, 33253783]; CPNE1 [PMID 1302044, 18951874, 31132250]; CRP [PMID 19675143, 29681089]; CSF2 [PMID 1302044, 10051702, 10645887, 11694458, 12070353, 12814970 and 10 more]; CSF3 [PMID 20026096, 29681089]; CTNNB1 [PMID 12401345, 15155557, 17097115, 19135037, 21915887, 23850985 and 9 more]; CXCL1 [PMID 23638009, 25061110, 25219656, 27377055, 28555929, 29681089 and 2 more]; CXCL12 [PMID 12814970, 20549624]; CXCL5 [PMID 25061110, 33491125]; CXCL6 [PMID 25061110, 33491125]; CXCL8 [PMID 1302044, 8969274, 10051702, 10359894, 10919993, 12070353 and 63 more]; CYCS [PMID 20525898, 25061110]; CYP1A1 [PMID 12814970, 15276085, 18180859, 19286049, 20846786, 28279696 and 3 more]; CYP1B1 [PMID 12814970, 15276085, 19666078, 20846786, 21053930]; CYP3A4 [PMID 18206979, 20707407, 21641981, 31102647, 36442682]; DKK4 [PMID 25061110, 33491125]; DNMT1 [PMID 29681089, 31551408]; DNMT3B [PMID 12814970, 29681089, 30684530, 31551408]; EDN1 [PMID 10939628, 12814970, 14623829, 20021702, 25061110]; EGFR [PMID 19666078, 38230788]; EIF4E [PMID 9545260, 19771169, 25061110, 36083301]; EIF4EBP1 [PMID 9545260, 19771169, 25061110, 36083301]; EP300 [PMID 12814970, 17395887, 29681089, 30684530]; EREG [PMID 29681089, 29703138]; ESR1 [PMID 9048584, 9751507, 10397250, 10964929, 11162928, 11368622 and 59 more].
CYP1A2 changes the state of ESR2 [PMID 9751507, 10964929, 11368622, 11502892, 11518614, 11861976 and 18 more]; ESRRA [PMID 12814970, 14638870, 15955695, 16515477]; ESRRB [PMID 12814970, 14638870]; ESRRG [PMID 12814970, 14638870]; EZH2 [PMID 29681089, 31551408]; FGF2 [PMID 8849686, 25061110, 29681089, 31026735]; FGFR1 [PMID 8849686, 25061110]; FN1 [PMID 15086456, 22086975, 25061110, 25663515]; FOSB [PMID 15294457, 15814102]; FOSL2 [PMID 15294457, 15814102]; GAPDH [PMID 21827172, 31102647]; GPER1 [PMID 12814970, 17088055]; GREB1 [PMID 12814970, 15276085, 20846786, 23019147]; GSTA1 [PMID 12147362, 31102647]; GSTA3 [PMID 15454730, 15595823, 31102647]; GSTM1 [PMID 22085405, 31102647]; GSTP1 [PMID 12401345, 15155557, 17097115, 19135037, 21639118, 21915887 and 7 more]; GSTZ1 [PMID 9396740, 11327815, 12852784, 15173170, 31102647]; H1-3 [PMID 12814970, 27156127]; HCN4 [PMID 32234357]; HDAC1 [PMID 12814970, 30684530]; HIF1A [PMID 10939628, 12814970]; HM13 [PMID 1302044, 18951874, 31132250]; HMGB1 [PMID 17513788, 25061110]; HMOX1 [PMID 21552291, 25061110].
CYP1A2 changes the state of HPRT1 [PMID 7508562, 8625468, 10727902, 19243127, 22539617, 25061110 and 1 more]; HRAS [PMID 9345283, 31102647]; HSP90AB2P [PMID 12814970, 27156127]; HSPA1A [PMID 17513788, 19675143, 25061110, 29681089]; HSPB1 [PMID 20093988, 33253783]; ICAM1 [PMID 15276085, 18539414, 25061110, 27137136, 28214884]; IFNG [PMID 17079650, 18214930, 19159656, 28253935, 29202419, 29681089 and 2 more]; IKBKG [PMID 25061110, 30296409]; IL10 [PMID 12401345, 15155557, 17097115, 17618502, 18214930, 19135037 and 14 more]; IL12A [PMID 1302044, 15569413, 31132250]; IL12B [PMID 1302044, 15569413, 31132250]; IL13 [PMID 1302044, 16083514, 17079650, 18214930, 29681089, 31102647 and 3 more]; IL17A [PMID 29681089, 31086988, 35670047]; IL18 [PMID 1302044, 17630318, 18951874, 25061110, 29681089, 31132250]; IL1A [PMID 21818627, 23962744, 28341207, 29103985, 29681089]; IL1B [PMID 15744755, 17618502, 18406506, 18700232, 20026096, 20801209 and 19 more]; IL1R1 [PMID 16354686, 25061110]; IL22 [PMID 25061110, 33491125]; IL24 [PMID 29681089, 29703138]; IL33 [PMID 12401345, 15155557, 17097115, 19135037, 21915887, 23850985 and 7 more]; IL4 [PMID 18214930, 19159656, 23618096, 29681089, 31102647]; IL5 [PMID 26588473, 29681089, 32725971]; IL6 [PMID 1302044, 9378980, 10022265, 11216681, 12401345, 12814970 and 78 more]; IL6ST [PMID 25061110, 33491125]; IL7 [PMID 20026096, 29681089].
CYP1A2 changes the state of INS [PMID 17192482, 19666078]; JAK1 [PMID 15276085, 18995957]; JUN [PMID 15294457, 15814102, 19666078, 38230788]; JUND [PMID 12814970, 15294457, 15814102, 23019147]; KCNH2 [PMID 18701618, 36083301]; KDM2A [PMID 29681089, 31551408]; KDM5A [PMID 32234357]; KEAP1 [PMID 25061110, 25742418]; KHDRBS2 [PMID 12814970, 27156127]; KMT2A [PMID 12814970, 17468513]; KRT78 [PMID 12814970, 27156127]; LCN2 [PMID 12401345, 15155557, 17097115, 19135037, 21915887, 23850985 and 7 more]; LDLR [PMID 10395027, 12401345, 15155557, 17097115, 19135037, 21915887 and 7 more]; LHB [PMID 25061110, 33491125]; LTB4R2 [PMID 11006272, 12675279]; LTC4S [PMID 1302044, 16083514, 31132250]; LYZ [PMID 29681089, 31301536]; MAP2K7 [PMID 25061110, 28939911]; MAP3K5 [PMID 25061110, 28939911]; MAPK1 [PMID 19666078, 38230788]; MBD2 [PMID 12814970, 30684530]; MDM2 [PMID 21552291, 25061110]; MIF [PMID 25061110, 33491125]; MIR122 [PMID 12401345, 15155557, 17097115, 19135037, 21915887, 23850985 and 8 more]; MIR885 [PMID 12401345, 15155557, 17097115, 19135037, 21915887, 23850985 and 7 more].
CYP1A2 changes the state of MMP1 [PMID 19337515, 29681089, 29731195]; MMP2 [PMID 12814970, 15147517, 15276085, 15531749, 16598420, 19666078 and 8 more]; MMP9 [PMID 15147517, 15531749, 17015178, 25061110, 29681089, 29716632 and 2 more]; MTOR [PMID 25061110, 30296409]; MUC2 [PMID 20707407, 30904571, 36442682]; MUC5AC [PMID 20707407, 29681089, 29787794, 30904571, 36442682]; MUC5B [PMID 20707407, 30904571, 36442682]; MYD88 [PMID 16354686, 25061110]; NCOA1 [PMID 10964929, 12814970, 23383871, 27156127, 29688519]; NCOA2 [PMID 10964929, 12814970, 15084758, 23583298]; NCOA3 [PMID 12814970, 15276085, 20846786, 27156127]; NELFE [PMID 12814970, 27156127]; NFE2L2 [PMID 24866057, 25061110, 29486183]; NFKB1 [PMID 9378980, 9973483, 10022265, 11961005, 12444159, 15276085 and 5 more]; NFKBIA [PMID 21347231, 25061110]; NOMO1 [PMID 1302044, 18951874, 31132250]; NOS3 [PMID 19105596, 25061110]; NOTCH1 [PMID 25061110, 25108166, 29681089, 32234357, 33159583]; NR1H3 [PMID 12814970, 23352501]; NR1I2 [PMID 12814970, 16054614, 20707407, 21641981, 27137136, 33049310 and 1 more]; NR3C1 [PMID 12401345, 12814970, 15155557, 17097115, 19135037, 21915887 and 9 more]; NRIP1 [PMID 12814970, 23383871]; PARP1 [PMID 1302044, 9454737, 12005112, 12401345, 12791511, 12814970 and 54 more]; PDGFB [PMID 28189646, 29681089]; PIK3C3 [PMID 20525898, 25061110].
CYP1A2 changes the state of PIK3CA [PMID 19666078, 38230788]; PNRC1 [PMID 12814970, 14638870]; PPARG [PMID 27137136, 33049310]; PPP2R5A [PMID 12401345, 15155557, 17097115, 19135037, 21915887, 23850985 and 7 more]; PTGS2 [PMID 15276085, 15465334, 17395887, 29681089]; PTK2 [PMID 1302044, 11181820, 11329530, 11403899, 11681415, 12005112 and 117 more]; RAF1 [PMID 16862215]; RB1 [PMID 16862215]; RELA [PMID 9378980, 9973483, 10022265, 11961005, 12444159, 15276085 and 7 more]; RIC3 [PMID 1302044, 18951874, 31132250]; RPS20 [PMID 12814970, 27156127]; RXRA [PMID 12814970, 21689630]; SELE [PMID 25061110, 27137136, 28214884]; SELL [PMID 1302044, 9762784, 31132250]; SERPINE1 [PMID 12814970, 14534369]; SHBG [PMID 11792437, 12814970, 15556074, 25349334]; SIRT1 [PMID 25061110, 25512378, 31102647]; SLC6A2 [PMID 11082428, 15294457]; SNCA [PMID 19666078, 27425033]; SOD1 [PMID 12401345, 15096637, 15155557, 15620721, 17097115, 19135037 and 13 more]; SP1 [PMID 12814970, 17088408, 19105596, 25061110]; SPP1 [PMID 25061110, 33491125]; SRC [PMID 19666078, 38230788]; SREBF2 [PMID 18032389, 25061110]; SST [PMID 1302044, 16601281, 31132250].
CYP1A2 changes the state of STAT3 [PMID 15276085, 18995957]; SULT2A1 [PMID 12814970, 23352501]; TET1 [PMID 29681089, 31551408]; TGFA [PMID 22820758, 24555532, 29681089]; TGFB1 [PMID 11216681, 15744755, 29681089]; THRA [PMID 12814970, 27137136, 29688519, 33049310]; THRB [PMID 12814970, 16243959, 18584933, 27137136, 29688519, 33049310]; TIMP1 [PMID 29681089, 29716632, 31743964]; TMEM205 [PMID 12814970, 27156127]; TNF [PMID 1302044, 7539275, 8162974, 8886760, 10919993, 11726202 and 59 more]; TNFRSF1A [PMID 15550384, 25061110, 33491125]; TNFSF13B [PMID 25061110, 33491125]; TOP2A [PMID 16243959, 22218491]; TP53 [PMID 12807757, 15242773, 16167840, 17279779, 17909072, 19666078 and 6 more]; TRAF6 [PMID 16354686, 25061110]; TSC22D3 [PMID 12814970, 25136773]; TSLP [PMID 18049884, 29681089, 31743964]; TSPYL5 [PMID 12814970, 27156127]; TTLL3 [PMID 1302044, 18951874, 31132250]; VCAM1 [PMID 25061110, 27137136, 28214884]; VDAC1 [PMID 20937774, 25061110, 28343033]; VDAC2 [PMID 25061110, 29229420]; VDR [PMID 12814970, 17088408]; VEGFA [PMID 12814970, 17630318, 18252963, 19910455, 25061110, 29681089 and 2 more]; XBP1 [PMID 22086975, 22445861, 23885834, 25061110].
CYP1A2 controls consumption of 1,1,1-Trichloro-2-(4-hydroxyphenyl)-2-(4-methoxyphenyl)ethane [PMID 9047321]; 1,2,4-trichlorobenzene [PMID 7747284]; 1,2-dichlorobenzene [PMID 7747284]; 1,3-Dinitropyrene [PMID 11113705]; 1,4-dichlorobenzene [PMID 7747284]; 1,7-dimethylxanthine [PMID 1302044, 15980104, 19215233]; 17alpha-ethynylestradiol [PMID 15304426]; 17beta-estradiol [PMID 9380738, 10910964, 15961252, 16790556]; 2-Amino-3-methyl-9H-pyrido[2,3-b]indole [PMID 28160022]; 2-Amino-9H-pyrido[2,3-b]indole [PMID 1913651, 28160022]; 2-[cyclohexyl(oxo)methyl]-3,6,7,11b-tetrahydro-1H-pyrazino[2,1-a]isoquinolin-4-one [PMID 12920490]; 2-acetamidofluorene [PMID 2334931, 2655891]; 3,3'-diindolylmethane [PMID 16544949]; 3,4,8-Trimethyl-1H,2H,3H-imidazo[4,5-F]quinoxalin-2-imine [PMID 28160022]; 3,5-xylenol [PMID 27665777]; 3-methyl-3H-imidazo[4,5-f]quinolin-2-amine [PMID 2655891, 14725854, 28160022]; 4-(N-nitrosomethylamino)-1-(3-pyridyl)butan-1-one [PMID 11774366]; 4-Hydroxy-N-desmethyltamoxifen [PMID 29285606]; 4-[(1E)-1,2-diphenylbut-1-en-1-yl]phenol [PMID 29285606]; 4-hydroxynon-2-enal [PMID 21766881]; 5-Hydroxyflavone [PMID 30964977]; 7,12-dimethyltetraphene [PMID 8961944]; 7H-Dibenzo[c,g]carbazole [PMID 15534862]; Bufuralol [PMID 9429232]; Elemicin [PMID 31468958].
CYP1A2 controls consumption of Glu-P-1 [PMID 2655891, 14725854, 28160022]; Glu-P-2 [PMID 2655891, 28160022]; Hypaconitine [PMID 21550385]; MeIQ [PMID 2655891, 14725854, 14744142, 28160022]; MeIQx [PMID 2655891, 9202738, 10503887, 20192249, 22118226, 28160022]; N,N-Didesmethyltamoxifen [PMID 29285606]; N,N-diethyl-m-toluamide [PMID 11854147]; N,N-dimethyltryptamine [PMID 27320963]; N-Desmethyltamoxifen [PMID 29285606]; Notopterol [PMID 32198085]; Olivacine [PMID 14709624]; Ondansetron [PMID 15286053]; PhIP [PMID 1913651, 1943715, 8020169, 9202738, 9364010, 10503887 and 9 more]; Resveratrol [PMID 15276085]; Selegiline [PMID 16198659]; Sudan I [PMID 17159775]; acenaphthylene [PMID 25642975]; acenocoumarol [PMID 11918509]; afimoxifene [PMID 29285606]; aflatoxin B1 [PMID 1504254, 7766804, 8975785, 16385575, 20707407, 22743290 and 1 more]; albendazole [PMID 12920490]; almotriptan [PMID 12642466]; alpha-naphthoflavone [PMID 2180560, 17702393]; ametryn [PMID 8971136]; amine [PMID 12505289, 15613766].
CYP1A2 controls consumption of amitriptyline [PMID 27320963]; amodiaquine [PMID 31629065]; amphetamine [PMID 29277574]; anthracen-2-amine [PMID 2655891]; arachidonic acid [PMID 12675279, 22230337]; aristolochic acid A [PMID 21362632, 22086975, 26845733]; benzo[a]pyrene [PMID 2791199, 8961944, 16256281, 19919601, 20542099, 32159784]; benzo[c]phenanthrene [PMID 8961944]; biochanin A [PMID 12814970]; biphenyl [PMID 27137136]; biphenyl-4-amine [PMID 1934265, 2655891, 9111224, 16988941]; bisphenol A [PMID 23470418]; bisphenol F [PMID 23470418]; bortezomib [PMID 15764713]; bromfenac [PMID 31815452]; bromodichloromethane [PMID 11295256, 12076521]; caffeine [PMID 1302044, 8553685, 11145498, 11376689, 11907490, 12433797 and 12 more]; carbofuran [PMID 15560889]; chelidonine [PMID 31102647]; chlorpromazine [PMID 19482014, 20615392]; chlorpyrifos [PMID 15557345, 17079358]; chlorzoxazone [PMID 14586387, 15879494]; chrysene [PMID 8961944]; chrysin [PMID 19666078, 30964977]; chrysophanol [PMID 29698620].
CYP1A2 controls consumption of clopidogrel [PMID 19170597, 19812348]; clozapine [PMID 9812137, 10519459, 10830154, 11763009, 12919186, 12969762 and 7 more]; coumarin [PMID 34334558]; dacarbazine [PMID 11751525]; dextromethorphan [PMID 15199075]; diazinon [PMID 11708902, 15557345, 15764407]; diaziquone [PMID 25061110]; dibenz[a,h]anthracene [PMID 8638931, 8961944]; dimethocaine [PMID 24309420]; diquat [PMID 25061110]; domperidone [PMID 15327587]; ellipticine [PMID 22917556]; emodin [PMID 27989148, 30672276]; estragole [PMID 19920071]; estrogen [PMID 15734958]; ethanol [PMID 31102647]; fenproporex [PMID 15294457]; fluvoxamine; genistein [PMID 12814970]; genkwanin [PMID 19666078]; heterocyclic compound [PMID 12505289]; imipramine [PMID 11714871, 15286053, 15922009]; imiquimod [PMID 31111189]; isocarbophos [PMID 24752505]; isoimperatorin [PMID 25500267].
CYP1A2 controls consumption of lefetamine [PMID 26276083]; lidocaine [PMID 15447735]; loxapine [PMID 21826677]; m-xylene [PMID 8558417]; malathion [PMID 15557345]; mefenamic acid [PMID 25372302, 33259822]; melatonin [PMID 15616152, 15626586, 15824912, 17565714, 22634058, 25623066]; meloxicam [PMID 33253783]; methamphetamine [PMID 16038959]; methoxychlor [PMID 9047321, 9733665, 12167570, 12433799]; myristicin [PMID 12523956]; nimesulide [PMID 26524229]; nobiletin [PMID 22743247]; o-anisidine [PMID 15828049, 16601807]; okadaic acid [PMID 26374342]; olanzapine [PMID 15545309, 15883149]; p-cresol [PMID 16174805]; paracetamol [PMID 10811468, 20566340]; paraquat [PMID 25061110]; parathion [PMID 12669189, 15557345, 17079358]; perampanel [PMID 35200000]; phenacetin [PMID 3577206, 8020169, 8905919, 9195021, 10445756, 10985777 and 42 more]; phenanthrene [PMID 19766613, 27137136]; pimobendan [PMID 10611143]; primaquine [PMID 12920490, 19616568].
CYP1A2 controls consumption of propranolol [PMID 15286053]; pyrene [PMID 15016593]; pyrrolidines [PMID 21053377]; saracatinib [PMID 27769111]; scutellarein [PMID 19666078]; sinensetin [PMID 19666078]; sterigmatocystin [PMID 20929267]; sunitinib [PMID 29847931]; tacrine [PMID 7946932]; tamoxifen [PMID 29285606]; tangeretin [PMID 29626627]; terbutryn [PMID 8971136]; tetrachloroethene [PMID 11684365]; tetraphene [PMID 8961944]; theobromine [PMID 10215755]; theophylline [PMID 9029748, 9701106, 11483122, 12732846, 15692829, 15720787 and 6 more]; thiabendazole [PMID 10936227, 12920490]; thioridazine [PMID 19482014]; ticlopidine [PMID 19170597]; tizanidine [PMID 15592331, 15834531, 16198659, 17618427]; tofacitinib [PMID 31414593]; triamterene [PMID 16035375]; triazines [PMID 9305587]; triflumuron [PMID 31082524]; vadimezan [PMID 16120190].